Organism: Homo sapiens
Source: UniProt family, subfamily

Members (3):
FKBP1A, FKBP1B, FKBP1C

Category: FKBP1